# nub (nubbin)

Organism: Drosophila melanogaster
Source: DroID transcription factor to gene interactions

Targets from REDfly-18-JAN-11 (1):
vg
